The Capsular Polysaccharide Exporter (CPS-E) Family (TC 9.A.41)
============================================================

Transporter Classification Database family. Class 9: Incompletely Characterized Transport Systems; subclass 9.A: Recognized transporters of unknown biochemical mechanism.

The type b polysaccharide capsule of Haemophilus influenzae type b is a polymer of ribose and ribitol-5-phosphate and is a critical determinant of virulence. Expression of the type b capsule is dependent upon the cap b locus, which consists of three functionally distinct regions, designated regions 1 to 3. Region 3 contains the hcsA and hcsB genes, which share significant homology with genes that have been implicated in encapsulation in other pathogenic bacteria. Inactivation of hcsA alone resulted in accumulation of polysaccharide in the periplasm and a partial decrease in surface-associated polysaccharide. Inactivation of hcsB alone or of both hcsA and hcsB together resulted in accumulation of polysaccharide in the periplasm and complete loss of surface-associated polysaccharide. The hcsA and hcsB gene products apparently have complementary functions involved in the transport of polysaccharide across the outer membrane (Sukupolvi-Petty et al, 2006).

HcsB (422aas) exhibits an unusual hydropathy profile with 3 hydrophobic peaks centered at residues 40, 180, and 350. An NCBI BLAST search revealed homology with KpsS of E. coli (capsular polysaccharide synthesis as well as proteins annotated as putative glycosyltransferase and as capsular polysaccharide exporter (e.g. KpsC)). The evidence presented by Sukupolvi-Petty et al. (2006) suggests that it is an outer membrane transporter, but its mechanisms of action and energization are not known.

The reaction believed to be catalyzed by members of this family is:

Capsular polysaccharide (out) → Capsular polysaccharide (cell surface)